Secondary Terpenes in Cannabis sativa L.: Synthesis and Synergy
Secondary Terpenes in Cannabis sativa L.: Synthesis and Synergy. Francisco T. Chacon, et al. Biomedicines. 2022 Dec;10(12):3142. PMC9775512, F1

General scheme of terpene synthesis pathway in Cannabis sativa L.
